1,2-di-(9Z-octadecenoyl)-sn-glycero-3-phosphoethanolamine + S-adenosyl-L-methionine = 1,2-di-(9Z-octadecenoyl)-sn-glycero-3-phospho-N-methylethanolamine + S-adenosyl-L-homocysteine + H(+)
Rhea reaction RHEA:70619

Left side:
- 1,2-di-(9Z-octadecenoyl)-sn-glycero-3-phosphoethanolamine [1,2-dioleoyl-sn-glycero-3-phosphoethanolamine zwitterion]: CHEBI:74986; formula C41H78NO8P, charge 0; SMILES CCCCCCCC/C=C\CCCCCCCC(=O)OC[C@H](COP(=O)([O-])OCC[NH3+])OC(=O)CCCCCCC/C=C\CCCCCCCC
- S-adenosyl-L-methionine [S-adenosyl-L-methionine zwitterion]: CHEBI:59789; formula C15H23N6O5S, charge 1; SMILES C[S+](CC[C@H]([NH3+])C(=O)[O-])C[C@H]1O[C@@H](n2cnc3c(N)ncnc32)[C@H](O)[C@@H]1O
Right side:
- 1,2-di-(9Z-octadecenoyl)-sn-glycero-3-phospho-N-methylethanolamine [1,2-dioleoyl-sn-glycero-3-phospho-N-methylethanolamine zwitterion]: CHEBI:85679; formula C42H80NO8P, charge 0; SMILES CCCCCCCC/C=C\CCCCCCCC(=O)OC[C@H](COP(=O)([O-])OCC[NH2+]C)OC(=O)CCCCCCC/C=C\CCCCCCCC
- S-adenosyl-L-homocysteine [S-adenosyl-L-homocysteine zwitterion]: CHEBI:57856; formula C14H20N6O5S, charge 0; SMILES Nc1ncnc2c1ncn2[C@@H]1O[C@H](CSCC[C@H]([NH3+])C(=O)[O-])[C@@H](O)[C@H]1O
- H(+) [hydron]: CHEBI:15378; formula H, charge 1; SMILES [H+]
Reaction SMILES (left to right): CCCCCCCC/C=C\CCCCCCCC(=O)OC[C@H](COP(=O)([O-])OCC[NH3+])OC(=O)CCCCCCC/C=C\CCCCCCCC.C[S+](CC[C@H]([NH3+])C(=O)[O-])C[C@H]1O[C@@H](N2C=NC3=C2N=CN=C3N)[C@H](O)[C@@H]1O>>CCCCCCCC/C=C\CCCCCCCC(=O)OC[C@H](COP(=O)([O-])OCC[NH2+]C)OC(=O)CCCCCCC/C=C\CCCCCCCC.NC1=NC=NC2=C1N=CN2[C@@H]1O[C@H](CSCC[C@H]([NH3+])C(=O)[O-])[C@@H](O)[C@H]1O.[H+]
Status: approved, chemically balanced.
Gene Ontology function: GO:0004608 phosphatidylethanolamine N-methyltransferase activity
Specific form of: a 1,2-diacyl-sn-glycero-3-phosphoethanolamine + S-adenosyl-L-methionine = a 1,2-diacyl-sn-glycero-3-phospho-N-methylethanolamine + S-adenosyl-L-homocysteine + H(+) (RHEA:11164)

Enzymes curated in Swiss-Prot (4 proteins, 4 organisms):
- Bos taurus (Bovine): PEMT, Phosphatidylethanolamine N-methyltransferase (Q7YRH6; physiological direction left-to-right; by similarity)
- Homo sapiens (Human): PEMT, Phosphatidylethanolamine N-methyltransferase (Q9UBM1; physiological direction left-to-right; by similarity)
- Mus musculus (Mouse): Pemt, Phosphatidylethanolamine N-methyltransferase (Q61907; physiological direction left-to-right; by similarity)
- Rattus norvegicus (Rat): Pemt, Phosphatidylethanolamine N-methyltransferase (Q08388; physiological direction left-to-right; curator inference; PMID:3182818)

Literature: PMID:3182818
